An enzyme

Reaction:
ATP + L-serine = ADP + O-phospho-L-serine

Reactions in KEGG:
ATP + L-Serine <=> ADP + O-Phospho-L-serine (R12344)

Substrates:
ATP; L-serine

Products:
ADP; O-phospho-L-serine

Pathways:
Biosynthesis of various other secondary metabolites (map00997)
Metabolic pathways (map01100)
Biosynthesis of secondary metabolites (map01110)

The enzyme described above: L-serine kinase (ATP)
EC 2.7.1.225
Class: Transferases > Transferring phosphorus-containing groups > Phosphotransferases with an alcohol group as acceptor
Systematic name: ATP:L-serine 3-phosphotransferase
Also called: sbnI (gene name)

Comment:
The enzyme, characterized from the bacterium Staphylococcus aureus, is involved in the biosynthesis of L-2,3-diaminopropanoate, which is used by that organism as a precursor for the biosynthesis of the siderophore staphyloferrin B.

Orthologs:
L-serine kinase (ATP) / ParB family transcriptional regulator, heme-responsive regulator (sbnI, K23371)

History:
EC 2.7.1.225 created 2019

References:
Verstraete MM et al. SbnI is a free serine kinase that generates O -phospho-l-serine for staphyloferrin B biosynthesis in Staphylococcus aureus. J Biol Chem 293:6147-6160 (2018) PMID:29483190
